Pathway figure: Biogenesis, structure, release, and uptake of exosomes
Paper: Early diagnosis of breast and ovarian cancers by body fluids circulating tumor-derived exosomes. Leyla Norouzi-Barough, et al. Cancer Cell Int. 2020;20:187. PMC7247259, F1
Text mining of the figure suggests these Homo sapiens genes: SAMD9L, CD63, CD2
Text mining of the figure suggests these Mus musculus genes: Cd63, Cd2, pr, Cea

Caption: Biogenesis, structure, release, and uptake of exosomes. a Exosome biogenesis starts with inward budding of the plasma membrane (endocytosis) and the formation of early endosomes. Subsequently, incorporation of cytosolic proteins, lipids, and nucleic acids into the endosomes leads to the formation of multivesicular bodies (MVBs). Finally, MVBs fuse with the plasma membrane through RabGTPases pathway and exosomes are released into the extracellular space. b Exosomes are enriched by multiple families of proteins, including tetraspannins (CD9, CD63, CD81, CD82), heat shock proteins (Hsc70, Hsp 90, Hsp70, Hsp60), membrane trafficking proteins (Rabs, Annexins), proteins involved in MVBs biogenesis (Alix, TSG101, Clathrin), metabolic enzymes (GAPDH, ATPase, PGK1), cytoskeletal proteins (actin, vimentin, cofilin, tublin, talin), lipid rafts, such as cholesterol, flotillins, ceramides, sphingolipids, DNA, RNA species (mRNAs, miRNAs, lncRNAs) and tumor-specific markers. c Once exosomes are released into the extracellular space, they can interact with recipient cells via direct fusion, endocytosis or receptor-ligand interactions
